phenylalanyl-prolyl-arginine chloromethyl ketone-thrombin
organism not stated, Comparative Toxicogenomics Database, MeSH C050815

Phenylalanyl-prolyl-arginine chloromethyl ketone-thrombin results in decreased activity of protein:
- F2 (PMID 8322273)
